Ortholog: Alphavirus spike glycoprotein E1
KEGG ortholog K25804

## Pathways
  Viral genome structure (map03230)
  Virion - Flavivirus and Alphavirus (map03264)

## Functional classification
  KEGG Orthology (KO) > Brite Hierarchies > Viral protein families > Viral proteins
  Viral proteins > +ssRNA viruses > Alphavirus
  Virus entry [br03220.html] > Viral entry protein - human receptor protein interactions

## References
  Khan AH et al. Complete nucleotide sequence of chikungunya virus and evidence for an internal polyadenylation site. J Gen Virol 83:3075-84 (2002) doi:10.1099/0022-1317-83-12-3075
  Mohanram H et al. NMR structure, localization, and vesicle fusion of Chikungunya virus fusion peptide. Biochemistry 51:7863-72 (2012) doi:10.1021/bi300901f
